Fluorouracil
organism not stated, Comparative Toxicogenomics Database, MeSH D005472

Fluorouracil results in increased activity of protein:
- CASP3, CASP8 (PMID 10568827)
- TP53 (PMID 19098008)

Fluorouracil results in decreased expression of:
- BCL2, CCNB1 (PMID 20633010)

Fluorouracil results in increased expression of:
- CDKN1A, TP53 (PMID 20633010)

Fluorouracil results in decreased activity of:
- TYMS (PMID 19147506)

Interactions in context:
- DPYD protein affects the degradation of Fluorouracil (PMID 17000684)
- DPYD protein affects the metabolism of Fluorouracil (PMID 16012767)
- DPYD protein results in increased degradation of Fluorouracil (PMID 16369751, 17089033, 18619742)
- HSPB1 mRNA results in decreased susceptibility to Fluorouracil (PMID 18949417)
- IFNA2 protein modified form results in increased susceptibility to Fluorouracil (PMID 18813777)
- TYMS protein affects the metabolism of Fluorouracil (PMID 16012767)
- TYMS results in decreased susceptibility to Fluorouracil (PMID 19023200)
- UMPS protein results in increased metabolism of Fluorouracil (PMID 17089033, 19082440)

Effects on cell and tissue processes:
- alvocidib promotes the reaction [Fluorouracil results in increased apoptotic process] (PMID 19934304)
- Fluorouracil results in increased apoptotic process (PMID 11196169, 11300326, 19934304)
- Fluorouracil results in increased apoptotic process, in Keloid, Fibroblasts, Cells, Cultured (PMID 20633010)
- Oxaliplatin promotes the reaction [Fluorouracil results in increased apoptotic process] (PMID 19934304)
- Fluorouracil results in decreased cell cycle (PMID 11300326)
- Fluorouracil results in decreased cell cycle, in Keloid, Fibroblasts, Cells, Cultured (PMID 20633010)
- Fluorouracil results in decreased cell population proliferation, in Keloid, Fibroblasts, Cells, Cultured (PMID 20633010)
- Fluorouracil results in decreased cell population proliferation, in Erythroid Cells (PMID 7541166)
